Amino-acid degradation in Escherichia coli O7:K1 (strain IAI39 / ExPEC)

Class: Amino-acid degradation

Member: Glutarate 2-hydroxylase, gene glaH (ECIAI39_2845), UniProt B7NSE0, EC 1.14.11.64
  glutarate + 2-oxoglutarate + O2 => (S)-2-hydroxyglutarate + succinate + CO2 [RHEA:13821]
  Cofactors: Fe(2+)
  Evidence for the pathway: by sequence model
